Pathway figure: CircRNAs: A Regulator Of Cellular Stress
Paper: CircRNAs: A Regulator Of Cellular Stress. Joseph W. Fischer, et al. Crit Rev Biochem Mol Biol. ;52(2):220-233. PMC5526226, F5
Text mining of the figure suggests these Homo sapiens genes: REL, NFKB1, TLR9, RASGEF1B, TLR5, RELA, NFKB2, TLR10, TLR3, TLR2, TLR6, TLR7, TLR4, IRF6, RELB, TLR1, ICAM1, TLR8

Caption: Left: Lipopolysaccharide (LPS) acts as a ligand and binding to Toll-Like Receptors (TLR). TLR activates the NFκB pathway leading to transcription of proteins involved in the antimicrobial response, including ICAM1. Right: When circ-RasGEF1B is induced by NFκB, this circRNA stabilizes the mature ICAM1 mRNA via unknown mechanism, leading to its translation and antimicrobial response. A color version of the figure is available online.
